MNXR172554: reaction in the MetaNetX namespace

Reaction: Hydroxytazarotenic acid + NADP(+) + H2O = tazarotenic acid + O2 + NADPH
Not balanced or not checked.
Compounds:
- Hydroxytazarotenic acid (MNXM1100001; sabiorkM:30588)
- NADP(+) (MNXM5; chebi:58349), C21H25N7O17P3, charge -3, SMILES NC(=O)C1=CC=C[N+]([C@@H]2O[C@H](COP(=O)([O-])OP(=O)([O-])OC[C@H]3O[C@@H](N4C=NC5=C4N=CN=C5N)[C@H](OP(=O)([O-])[O-])[C@@H]3O)[C@@H](O)[C@H]2O)=C1
- H2O (WATER; mnx:WATER), H2O, charge 0, SMILES [H]O[H]
- tazarotenic acid (MNXM161412; chebi:73129), C19H17NO2S, charge 0, SMILES CC1(C)CCSC2=C1C=C(C#CC1=NC=C(C(=O)O)C=C1)C=C2
- O2 (MNXM735438; chebi:15379), O2, charge 0, SMILES O=O
- NADPH (MNXM738702; chebi:57783), C21H26N7O17P3, charge -4, SMILES NC(=O)C1=CN([C@@H]2O[C@H](COP(=O)([O-])OP(=O)([O-])OC[C@H]3O[C@@H](N4C=NC5=C4N=CN=C5N)[C@H](OP(=O)([O-])[O-])[C@@H]3O)[C@@H](O)[C@H]2O)C=CC1
EC numbers: 1.14.13

The same reaction in each source database:
- SABIO-RK 14722: NADPH + O2 + Tazarotenic acid = H+ + H2O + NADP+ + Hydroxytazarotenic acid
